Organism: Homo sapiens
Source: OmniPath, functional category of intercellular communication
Parent category: cell surface peptidase

Members (1):
1. IDE

Category: m16 metallopeptidase